tridecaprenyl diphosphate biosynthesis

Organisms with evidence: not recorded in this copy
Source: MetaCyc

Reaction steps:
1. (2E,6E)-farnesyl diphosphate + 10 isopentenyl diphosphate => all-trans-tridecaprenyl diphosphate + 10 diphosphate (EC 2.5.1.-; RXN-9364)
   enzyme: Trans-dodecaprenyltranstransferase, gene not recorded

Identifier: PWY-5893
Pathway class: All-trans Polyprenyl Diphosphate Biosynthesis
Expected taxonomic range: Prevotellaceae
